EC 2.3.1.186: pseudotropine acyltransferase

Other names: PAT; pseudotropine acetyltransferase; pseudotropine tigloyltransferase
Class: Transferases (EC 2.-.-.-) > Acyltransferases (EC 2.3.-.-) > Transferring groups other than amino-acyl groups (EC 2.3.1.-)
Reaction catalysed:
- pseudotropine + an acyl-CoA = an O-acylpseudotropine + CoA + H(+)
Rhea reactions: pseudotropine + an acyl-CoA = an O-acylpseudotropine + CoA + H(+) (RHEA:25520)
Comments:
- Exhibits absolute specificity for the exo/3beta configuration found in pseudotropine as tropine (tropan-3alpha-ol; see EC 2.3.1.185) and nortropine are not substrates.
- Acts on a wide range of aliphatic acyl-CoA derivatives, including acetyl-CoA, beta-methylcrotonyl-CoA and tigloyl-CoA.
